Curated chemical-gene interactions, Comparative Toxicogenomics Database
Organism: Mus musculus

The compound results in decreased expression of mRNA:
- Abcc1, Abracl, Aldh1a3, Alg5, Ankrd17, Arrdc4, Atp5mk, Bcap29, Bud31, Cacybp, Cdc37l1, Ces4a, Cgas, Clpp, Copa, Cstb, Ctsl, Cttn, Depdc1b, Dgat1, Dgat2l6, Dld, E2f6, Ebna1bp2, Eif4g2, Timcc, Farsb, Fhl1, Flnb, Fst, Ghitm, Gldn, Gli1, Gzmc, Hax1, Hilpda, Hsp90aa1, Hspa14, Hspa4l, Hsph1, Ier3ip1, Ier5, Il13ra2, Il18r1, Ints11, Jagn1, Kdm1a, Kpna2, Lap3, Lss, Ltb, Map4k4, Mfsd2a, Mmadhc, Mmgt1, Mmp3, Mrpl11, Mrpl15, Mrpl47, Mrps26, Mrps7, Mtx2, Naa20, Nadk, Ncbp1, Ndufaf4, Nme1, Nsd2, Nup205, Nus1, Osbpl3, Ostc, Pak1ip1, Pdcd6, Pinlyp, Plet1, Plin2, Plpbp, Ppa1, Ppid, Prdx1, Prkrip1, Prmt1, Prss12, Prss22, Psma2, Psma3, Psma5, Psmb6, Psmd12, Psmd14, Rbm8a, Rbx1, Rpf1, Rps19bp1, Saa3, Sec11a, Selenos, Slc19a1, Slc26a4, Slc36a1, Slc5a1, Snrpd3, Son, Spcs3, Srp14, Srp72, Srp9, Srsf6, Ssr2, Stoml2, Strn3, Tac4, Taf9, Tbc1d2, Tbcc, Tbrg1, Timm17a, Tiparp, Tlcd2, Tmed2, Tmem128, Top1, Tpp2, Trip13, Ttc21a, Tyms-ps, U2af1, Ube2d3, Wdr73, Ywhaq, Zc3h18 (PMID 25908611)
- Birc5, Bnip3l, Fech, Nqo1, Prc1 (PMID 26496743)
- Bcl2l15, Cyp1a1, Cyp1b1, Ubd (PMID 23274566)

The compound results in increased expression of mRNA:
- Ahnak, Akap13, Ankrd12, Arhgap17, Atad2b, Banp, Brd4, Ccdc82, Chd2, Cnot6l, Cntrl, Dsp, Dync2i2, Fam110a, Fbxl20, Fbxw7, Fxyd1, Gnb2, Hmgb1, Hmgn5, Htatsf1, Igfbp4, Il6ra, Ino80b, Iqgap1, Ms4a10, Or7e178, Ptgr3, Pum2, Rpl17, Rpl36a, Snord3b1, Stim1, Syf2, Thrap3, Trim41, Trp63, Tspan13, Uvrag, Vwa3b, Wfdc21, Zbtb7b, Zfp958 (PMID 25908611)
- Bbc3, Cdkn1a (PMID 26496743)
- Cyp1a1, Cyp1b1 (PMID 12117779)
- Ahrr (PMID 23274566)

The compound affects the expression of mRNA:
- Ccndbp1, Cfap73, Ephb6, Fam220a, Fchsd1, Fgf13, Mbd5, Ncoa4, Ppp1cb, Sox13, Stfa3, Yipf4 (PMID 26496743)

The compound results in decreased methylation of promoter:
- Bmp1, Cep43, Hoxb1 (PMID 28476633)

The compound results in increased expression of protein:
- Cyp1a1, Cyp1b1 (PMID 17060372)
- Trp53 (PMID 20353797)

The compound results in increased methylation of promoter:
- Pdcd4, Pten (PMID 28476633)

The compound results in increased methylation of gene:
- Bcl2l11 (PMID 28476633)

The compound results in decreased expression of protein:
- Bnip3l (PMID 26496743)

The compound results in increased mutagenesis of gene:
- Kras (PMID 9659573)

Interactions in context:
- AHR affects the susceptibility to the compound (PMID 12117779)
- AHR protein results in increased susceptibility to the compound (PMID 15352028)
- CYP1A1 protein results in increased activity of the compound (PMID 15606143)
- the compound promotes the reaction [Dust results in increased expression of CYP1A1 protein] (PMID 17060372)
- Dust promotes the reaction [the compound results in increased expression of CYP1A1 protein] (PMID 17060372)
- CYP1A2 protein results in increased activity of the compound (PMID 15606143)
- CYP1B1 gene mutant form results in decreased susceptibility to the compound (PMID 26049101)
- CYP1B1 protein results in increased activity of the compound (PMID 15606143)
- the compound promotes the reaction [Dust results in increased expression of CYP1B1 protein] (PMID 17060372)
- Dust promotes the reaction [the compound results in increased expression of CYP1B1 protein] (PMID 17060372)
- [the compound co-treated with sodium arsenite] results in increased expression of TRP53 protein (PMID 20353797)

Effects on cell and tissue processes:
- the compound promotes the reaction [N'-nitrosonornicotine results in increased cellular response to DNA damage stimulus], in Tongue (PMID 31433626)
- the compound promotes the reaction [[N'-nitrosonornicotine results in increased cellular response to DNA damage stimulus] which results in increased mutagenesis of Guanine Nucleotides], in Tongue (PMID 31433626)
- the compound results in increased cellular response to DNA damage stimulus, in Tongue (PMID 31433626)
- N'-nitrosonornicotine promotes the reaction [the compound results in increased cellular response to DNA damage stimulus], in Tongue (PMID 31433626)
- N'-nitrosonornicotine promotes the reaction [[the compound results in increased cellular response to DNA damage stimulus] which results in increased mutagenesis of Guanine Nucleotides], in Tongue (PMID 31433626)
- the compound results in increased cellular response to virus, in Mouth (PMID 33186600)
- the compound promotes the reaction [N'-nitrosonornicotine results in increased DNA modification], in Tongue (PMID 31433626)
- the compound promotes the reaction [[N'-nitrosonornicotine results in increased DNA modification] which results in increased mutagenesis of Guanine Nucleotides], in Tongue (PMID 31433626)
- the compound results in increased DNA modification, in Tongue (PMID 31433626)
- [the compound results in increased DNA modification] which results in increased mutagenesis of Guanine Nucleotides, in Tongue (PMID 31433626)
- N'-nitrosonornicotine promotes the reaction [the compound results in increased DNA modification], in Tongue (PMID 31433626)
- N'-nitrosonornicotine promotes the reaction [[the compound results in increased DNA modification] which results in increased mutagenesis of Guanine Nucleotides], in Tongue (PMID 31433626)

Compound: dibenzo(a,l)pyrene (MeSH C041517)
